Inflammation associated signaling activated by fractalkine
Age-dependent changes on fractalkine forms and their contribution to neurodegenerative diseases. Jaime Eugenín, et al. Front Mol Neurosci. 2023;16(NA):1249320. PMC10561274, F2

Inflammation associated signaling activated by fractalkine. The activation of the CX3CL1/CX3CR1 axis activates the mitogen-activated protein kinases (MAPKs) including the extracellular signal-regulated kinases (ERK), p38-MAPK, and c-Jun NH(2)-terminal kinase (JNK). MAPKS activate the stress-activated protein kinase-1 (MSK1), and consequently, activate NFκB pathway, and therefore, the production and release of inflammatory mediators. By contrast, the activation of the AKT/ERK signaling pathway induces factor 2 related to nuclear factor E2 (Nrf2) to be translocated into the nucleus leading to increased transcription of various antioxidant and cytoprotective genes such as antioxidant response element (ARE) and heme oxygenase-1 (HO-1), which increase the phagocytic and anti-inflammatory capacity of microglia. To summarize, activation of CX3CL1/CX3CR1 axis increases NFκB (Galan-Ganga et al., 2019; Liu et al., 2019), promotes release of pro-inflammatory cytokines by microglia, and enhances the Nrf2 activation that increases anti-oxidant and anti-inflammatory response (Lastres-Becker et al., 2014; Castro-Sanchez et al., 2019; Li et al., 2019; Trougakos, 2019). Akt, protein kinase B; ERK, extracellular signal-regulated kinases; GSK-3β, glycogen synthase kinase-3β; HO-1, heme oxygenase 1; IKB, Ikappa B protein; IKK, IkappaB kinase; IL1β, interleukin-1β; JNK, c-Jun N-terminal kinase; KEAP-1, Kelch-like ECH associating protein-1; MEK, mitogen-activated protein kinase kinase; MEKK, MEK kinase or mitogen activated protein (MAP) kinase kinase kinase; MSK-1, mitogen- and stress-activated kinase 1; NFκB, nuclear factor kappa-light-chain-enhancer of activated B cells; NRF2, nuclear factor erythroid 2-related factor 2; NRF2/KEAP-1, nuclear factor erythroid 2-related factor 2/Kelch-like ECH associating protein-1;NO, nitric oxide; pAkt, phosphorylated AKT; pGSK-3β, phosphorylated glycogen synthase kinase-3β; PDK1, protein 3-phosphoinositide-dependent protein kinase-1; PI3K, phosphoinositide 3-kinase, also called phosphatidylinositol 3-kinase; PKC, protein kinase-C; PLC, phospholipase C p38MAPK, p38 mitogen-activated protein kinase; Ras, rat sarcoma virus small-GTPase; TNFα, tumor necrosis factor-α.

Candidate Homo sapiens genes, from OCR of the figure and alias matching: CX3CL1, CX3CR1, PDK1, KEAP1, TNF
